A KEGG ortholog group

## Functional classification
- KEGG Orthology (KO) > Brite Hierarchies > Protein families: signaling and cellular processes > Domain-containing proteins not elsewhere classified
- Domain-containing proteins not elsewhere classified > Other domain-containing proteins > BTB-POZ domain-containing proteins

The ortholog described above: BTB/POZ domain-containing protein 17
KEGG ortholog K24808
Symbol: BTBD17

## Genes in model organisms
- Homo sapiens (human): BTBD17
- Mus musculus (house mouse): Btbd17
- Drosophila melanogaster (fruit fly): Tango10
- Caenorhabditis elegans (nematode): W07A12.4
- Rattus norvegicus (rat): Btbd17
- Danio rerio (zebrafish): btbd17a, btbd17b

## References
- Wang DY et al. Hepatitis B virus X protein influences enrichment profiles of H3K9me3 on promoter regions in human hepatoma cell lines. Oncotarget 7:84883-84892 (2016) PMID:27768594
